A biochemical reaction

[Equation]
Cellobiose + H2O <=> 2 beta-D-Glucose

[Compounds]
  H2O (C00001, H2O)
  Cellobiose (C00185, C12H22O11)
  beta-D-Glucose (C00221, C6H12O6)

[Substrate-product pairs]
  Cellobiose / beta-D-Glucose (RC00049)

Name of this reaction: cellobiose glucohydrolase
KEGG reaction R00026

[Enzymes]
  beta-glucosidase (EC 3.2.1.21)

[Orthologs]
  beta-glucosidase (K01188): Arabidopsis BGLU11, BGLU40, BGLU1, BGLU4, BGLU5, BGLU6, BGLU21, BGLU22, ATA27, BGLU14, BGLU33, BGLU15, BGLU28, BGLU29, BGLU17, PEN2, BGLU25, PYK10, BGLU19, AT3G47050, BGLU27, BGLU16, DIN2, BGLU7, BGLU8, BGLU3, BGLU9, BGLU10, BGLU2, BGLU31, BGLU32, BGLU24, BGLU42, BGLU12, BGLU13, BGLU41
  beta-glucosidase (bglX, K05349): Arabidopsis AT3G47000, AT3G47010, AT3G47040, AT5G04885, AT5G20940, AT5G20950; E. coli bglX
  beta-glucosidase (bglB, K05350): human GBA3; Arabidopsis BGLU45, BGLU46, BGLU43, BGLU44, BGLU47

[Comment]
  Same as: R06092

[Cross-references]
  RHEA: 30682
